Reaction: 4-Methoxybenzyl alcohol + NAD(+) = NADH + H(+) + 4-methoxybenzaldehyde
Mass and charge balanced.
Compounds:
- 4-Methoxybenzyl alcohol (MNXM10213; chebi:193647), C8H10O2, charge 0, SMILES COC1=CC=C(CO)C=C1
- NAD(+) (MNXM8; chebi:57540), C21H26N7O14P2, charge -1, SMILES NC(=O)C1=CC=C[N+]([C@@H]2O[C@H](COP(=O)([O-])OP(=O)([O-])OC[C@H]3O[C@@H](N4C=NC5=C4N=CN=C5N)[C@H](O)[C@@H]3O)[C@@H](O)[C@H]2O)=C1
- NADH (MNXM10; chebi:57945), C21H27N7O14P2, charge -2, SMILES NC(=O)C1=CN([C@@H]2O[C@H](COP(=O)([O-])OP(=O)([O-])OC[C@H]3O[C@@H](N4C=NC5=C4N=CN=C5N)[C@H](O)[C@@H]3O)[C@@H](O)[C@H]2O)C=CC1
- H(+) (MNXM1; mnx:PROTON), H, charge 1, SMILES [H+]
- 4-methoxybenzaldehyde (MNXM20164; chebi:28235), C8H8O2, charge 0, SMILES COC1=CC=C(C=O)C=C1

The same reaction in each source database:
- SABIO-RK: NADH + H+ + 4-Methoxybenzaldehyde = NAD+ + 4-Methoxybenzyl alcohol
- SABIO-RK: NADH + H+ + p-Anisaldehyde = NAD+ + 4-Methoxybenzyl alcohol

Names: alcohol dehydrogenase; aldose reductase
EC numbers: 1.1.1.1 (alcohol dehydrogenase); 1.1.1.21 (aldose reductase)
Source identifiers: SABIO-RK 10804, SABIO-RK 8129
MetaNetX MNXR130057
